trans,trans-Farnesyl phosphate
KEGG compound C20121
Also called: Farnesyl phosphate; (2E,6E)-Farnesyl phosphate

Properties:
* Formula: C15H27O4P
* Exact mass: 302.1647
* Mol weight: 302.35

Reactions:
* (2E,6E)-Farnesol + CTP <=> trans,trans-Farnesyl phosphate + CDP (R09849, EC 2.7.1.216)
* trans,trans-Farnesyl phosphate + CTP <=> trans,trans-Farnesyl diphosphate + CDP (R09850, EC 2.7.4.32)

Pathways:
* Terpenoid backbone biosynthesis (map00900)
* Biosynthesis of secondary metabolites (map01110)

Cross-references:
* PubChem: 135626581
